SCAND1: innate immunity interactions
Curated in InnateDB. Organism: Homo sapiens.

- SCAND1 interacts with ZNF434 (physical association). two hybrid pooling approach, PMID 16189514; anti tag coimmunoprecipitation, epithelial cell, embryonic kidney cell line, PMID 26186194
- ZNF24 interacts with SCAND1 (physical association). anti tag coimmunoprecipitation, epithelial cell, embryonic kidney cell line, PMID 26186194
- ZNF396 interacts with SCAND1 (physical association). anti tag coimmunoprecipitation, epithelial cell, embryonic kidney cell line, PMID 26186194
- ZNF397 interacts with SCAND1 (physical association). anti tag coimmunoprecipitation, epithelial cell, embryonic kidney cell line, PMID 26186194
- ZNF444 interacts with SCAND1 (physical association). anti tag coimmunoprecipitation, epithelial cell, embryonic kidney cell line, PMID 26186194
- ZSCAN20 interacts with SCAND1 (physical association). anti tag coimmunoprecipitation, epithelial cell, embryonic kidney cell line, PMID 26186194